Candidate Homo sapiens genes, from OCR of the figure and alias matching: RNMT, TH, DDC, STS

Caption: Overview of the main steps of the isoquinoline alkaloids biosynthesis pathway [87,88,89,90,91,92,93]
Paper: Chelidonium majus L.: A Current Perspective on Isoquinoline Alkaloids, Emerging Phytochemicals, Alkaloid Biosynthesis, and Biological Activities. Ramona Romanu, et al. Plants (Basel). 2025 Sep;14(17). PMC12430483, F4
Pathway figure: Chelidonium majus L.: A Current Perspective on Isoquinoline Alkaloids, Emerging Phytochemicals, Alkaloid Biosynthesis, and Biological Activities
